Organism: Mus musculus
Source: TRRUST v2
Content: regulatory links found by sentence-based text mining and checked by hand

Repressed targets (1):
- Loricrin (loricrin cornified envelope precursor protein): PMID 23341029

Transcription factor: Pou2f3 (POU domain, class 2, transcription factor 3)
